Increased androgen receptor levels and signaling in ovarian cancer cells by VEPH1 associated with suppression of SMAD3 and AKT activation.
Source: Biofactoid, through Pathway Commons. Organism: Homo sapiens.
These relations were computed from reaction records, so a cited paper may support only one of the underlying steps.

Network:
- AR controls expression of KLK3 [PMID 9211894, 10344732, 10364196, 10428808, 10611280, 10625666 and 78 more].
- AR interacts with SMAD3 [PMID 11248024, 11280774, 11707452, 12226080]; VEPH1.

Genes (4): AR, KLK3, SMAD3, VEPH1